Organism: Rattus norvegicus

Receptors in cell-cell communication lists:
Fgfr1 (Fibroblast growth factor receptor 1): listed by ConnectomeDB2025; inferred from the human pair; PMID 8692946
Pecam1 (Platelet endothelial cell adhesion molecule): listed by ConnectomeDB2025; PMID 30793207

Ligand: Mmp2
Protein name: 72 kDa type IV collagenase